IL17RD
Organism: Homo sapiens
Protein name: Interleukin-17 receptor D

Receptors in cell-cell communication lists:
- FGFR1 (Fibroblast growth factor receptor 1): listed by OmniPath ligrecextra; inhibition; PMID 12604616
- FGFR2 (Fibroblast growth factor receptor 2): listed by OmniPath ligrecextra; inhibition
- FGFR3 (Fibroblast growth factor receptor 3): listed by OmniPath ligrecextra; inhibition
- FGFR4 (Fibroblast growth factor receptor 4): listed by OmniPath ligrecextra; inhibition